UBE2S (ubiquitin-conjugating enzyme E2S)
Signalling relations curated in SPIKE. Organism: Homo sapiens.

Interacts with: TNPO3 (Y2H) [PMID 19549727]; RBCK1 (Y2H) [PMID 19549727]